Possible Homo sapiens genes, matched automatically to the figure's text: DAB2IP, HNRNPK, SENP1, RAC1
Possible Mus musculus genes, matched automatically to the figure's text: Dab2ip, Hnrnpk, ras, Senp1, Rac1, Hif1a

Caption: Gain-of-function of mutant p53 over proliferation, invasion and metastasis. The principal GOF activities of mutant p53 have nuclear and non-nuclear effects. The nuclear effects involve binding to transcription factors such as HIF-1α or p63 and p73, while the non-nuclear effects are regulation of intracellular proteins, such as RCP, implicated in receptor translocation, DAB2IP scaffold protein implicated in the PI3K/AKT pathway, or SENP1, a protease related to Rac1 activity.
Paper: Mutant p53 Gain-of-Function: Role in Cancer Development, Progression, and Therapeutic Approaches. Eduardo Alvarado-Ortiz, et al. Front Cell Dev Biol. 2020;8:607670. PMC7905058, F3
Pathway figure: Gain-of-function of mutant p53 over proliferation, invasion and metastasis
